Source: MetaCyc pathway diagram

Processes:
1. tetrathionate + H2O => S0 + sulfate + thiosulfate + H+
   catalysed by: TetH

Pathway name: tetrathionate oxidation

Identifier: PWY-6327
